Organism: Yersinia pseudotuberculosis serotype I (strain IP32953)

Member: S-adenosylmethionine:tRNA ribosyltransferase-isomerase, gene queA (YPTB0927), UniProt Q66DW6, EC 2.4.99.17
  7-aminomethyl-7-carbaguanosine(34) in tRNA + S-adenosyl-L-methionine = epoxyqueuosine(34) in tRNA + adenine + L-methionine + 2 H(+) [RHEA:32155]
  Location: Cytoplasm
  Evidence for the pathway: by sequence model
Member: NADPH-dependent 7-cyano-7-deazaguanine reductase, gene queF (YPTB3012), UniProt Q667I0, EC 1.7.1.13
  7-aminomethyl-7-carbaguanine + 2 NADP(+) = 7-cyano-7-carbaguanine + 2 NADPH + 3 H(+) [RHEA:13409]
  Location: Cytoplasm
  Function: Catalyzes the NADPH-dependent reduction of 7-cyano-7-deazaguanine (preQ0) to 7-aminomethyl-7-deazaguanine (preQ1).
  Evidence for the pathway: by sequence model
Member: Queuine tRNA-ribosyltransferase, gene tgt (YPTB0928), UniProt Q66DW5, EC 2.4.2.29
  7-aminomethyl-7-carbaguanine + guanosine(34) in tRNA = 7-aminomethyl-7-carbaguanosine(34) in tRNA + guanine [RHEA:24104]
  Cofactors: Zn(2+)
  Evidence for the pathway: by sequence model

Pathway: tRNA-queuosine biosynthesis (trna modification) in Yersinia pseudotuberculosis serotype I (strain IP32953).
